RHEA:37503: 1-(9Z-octadecenoyl)-sn-glycero-3-phosphoethanolamine + (9Z,12Z)-octadecadienoyl-CoA = 1-(9Z)-octadecenoyl-2-(9Z,12Z)-octadecadienoyl-sn-glycero-3-phosphoethanolamine + CoA

Left side:
- 1-(9Z-octadecenoyl)-sn-glycero-3-phosphoethanolamine [1-oleoyl-sn-glycero-3-phosphoethanolamine zwitterion]: CHEBI:74971; formula C23H46NO7P, charge 0; SMILES CCCCCCCC/C=C\CCCCCCCC(=O)OC[C@@H](O)COP(=O)([O-])OCC[NH3+]
- (9Z,12Z)-octadecadienoyl-CoA [linoleoyl-CoA(4−)]: CHEBI:57383; formula C39H62N7O17P3S, charge -4; SMILES CCCCC/C=C\C/C=C\CCCCCCCC(=O)SCCNC(=O)CCNC(=O)[C@H](O)C(C)(C)COP(=O)([O-])OP(=O)([O-])OC[C@H]1O[C@@H](n2cnc3c(N)ncnc32)[C@H](O)[C@@H]1OP(=O)([O-])[O-]
Right side:
- 1-(9Z)-octadecenoyl-2-(9Z,12Z)-octadecadienoyl-sn-glycero-3-phosphoethanolamine [1-oleoyl-2-linoleoyl-sn-glycero-3-phosphoethanolamine zwitterion]: CHEBI:74977; formula C41H76NO8P, charge 0; SMILES CCCCC/C=C\C/C=C\CCCCCCCC(=O)O[C@H](COC(=O)CCCCCCC/C=C\CCCCCCCC)COP(=O)([O-])OCC[NH3+]
- CoA [coenzyme A(4−)]: CHEBI:57287; formula C21H32N7O16P3S, charge -4; SMILES CC(C)(COP(=O)([O-])OP(=O)([O-])OC[C@H]1O[C@@H](n2cnc3c(N)ncnc32)[C@H](O)[C@@H]1OP(=O)([O-])[O-])[C@@H](O)C(=O)NCCC(=O)NCCS
Reaction SMILES (left to right): CCCCCCCC/C=C\CCCCCCCC(=O)OC[C@@H](O)COP(=O)([O-])OCC[NH3+].CCCCC/C=C\C/C=C\CCCCCCCC(=O)SCCNC(=O)CCNC(=O)[C@H](O)C(C)(C)COP(=O)([O-])OP(=O)([O-])OC[C@H]1O[C@@H](N2C=NC3=C2N=CN=C3N)[C@H](O)[C@@H]1OP(=O)([O-])[O-]>>CCCCC/C=C\C/C=C\CCCCCCCC(=O)O[C@H](COC(=O)CCCCCCC/C=C\CCCCCCCC)COP(=O)([O-])OCC[NH3+].CC(C)(COP(=O)([O-])OP(=O)([O-])OC[C@H]1O[C@@H](N2C=NC3=C2N=CN=C3N)[C@H](O)[C@@H]1OP(=O)([O-])[O-])[C@@H](O)C(=O)NCCC(=O)NCCS
Status: approved, chemically balanced.
Gene Ontology function: GO:0106262 1-acylglycerophosphoethanolamine O-acyltransferase activity
Specific form of: a 1-acyl-sn-glycero-3-phosphoethanolamine + an acyl-CoA = a 1,2-diacyl-sn-glycero-3-phosphoethanolamine + CoA (RHEA:32995)

Enzymes curated in Swiss-Prot (4 proteins, 4 organisms):
- Mus musculus (Mouse): Lpcat3, Lysophospholipid acyltransferase 5 (Q91V01; physiological direction left-to-right; experimental; PMID:18287005)
- Bos taurus (Bovine): LPCAT3, Lysophospholipid acyltransferase 5 (Q3SZL3; physiological direction left-to-right; by similarity)
- Homo sapiens (Human): LPCAT3, Lysophospholipid acyltransferase 5 (Q6P1A2; physiological direction left-to-right; by similarity)
- Rattus norvegicus (Rat): Lpcat3, Lysophospholipid acyltransferase 5 (Q5FVN0; physiological direction left-to-right; by similarity)

Literature: PMID:18287005
